lincomycin A (cpd24078) in ModelSEED biochemistry

formula C18H35N2O6S, charge 1, mass 406.0; SMILES CCC[C@@H]1C[C@@H](C(=O)N[C@@H]([C@H]2O[C@H](SC)[C@H](O)[C@@H](O)[C@H]2O)[C@@H](C)O)[NH+](C)C1; InChIKey OJMMVQQUTAEWLP-KIDUDLJLSA-O

MetaCyc CPD-13893

Formed in:
- H2O [inside] + ATP [inside] + lincomycin A [inside] => ADP [inside] + Phosphate [inside] + H+ [inside] + lincomycin A [outside] (rxn18778, EC 3.6.3.44)
- S-Adenosyl-L-methionine + N-demethyllincomycin <=> S-Adenosyl-homocysteine + H+ + lincomycin A (rxn23201, EC 2.1.1.-)
- S-Adenosyl-L-methionine + S-demethyllincomycin <=> S-Adenosyl-homocysteine + H+ + lincomycin A (rxn57008)